Organism: Chlorobium limicola (strain DSM 245 / NBRC 103803 / 6330)

Sub-pathway: AMP from ADP
Step 1 of 1: Adenylate kinase, gene adk (Clim_1416), UniProt B3ED51, EC 2.7.4.3
  AMP + ATP = 2 ADP [RHEA:12973]
  Location: Cytoplasm
  Evidence for the pathway: by sequence model

Sub-pathway: AMP from adenine
Step 1 of 1: Adenine phosphoribosyltransferase, gene apt (Clim_0353), UniProt B3EFG3, EC 2.4.2.7
  AMP + diphosphate = 5-phospho-alpha-D-ribose 1-diphosphate + adenine [RHEA:16609]
  Location: Cytoplasm
  Function: Catalyzes a salvage reaction resulting in the formation of AMP, that is energically less costly than de novo synthesis.
  Evidence for the pathway: by sequence model

Pathway: AMP biosynthesis via salvage pathway (purine metabolism) in Chlorobium limicola (strain DSM 245 / NBRC 103803 / 6330).
